MNXR176077: RXN-11544.c

Reaction: theophylline + Methylated-methyl-acceptors = caffeine + a demethylated methyl acceptor
Not balanced or not checked.
Compounds:
- theophylline (MNXM2291; chebi:28177), C7H8N4O2, charge 0, SMILES CN1C(=O)C2=C(N=CN2)N(C)C1=O
- Methylated-methyl-acceptors (MNXM730257; seedM:cpd27518), CH3*, charge 0, SMILES [*]C([H])([H])[H]
- caffeine (MNXM680; chebi:27732), C8H10N4O2, charge 0, SMILES CN1C=NC2=C1C(=O)N(C)C(=O)N2C
- a demethylated methyl acceptor (MNXM96057; metacycM:Demethylated-methyl-acceptors), H4*, charge 0, SMILES [H][*]([H])([H])[H]

The same reaction in each source database:
- ModelSEED rxn21923 (RXN-11544.c): Caffeine + Demethylated-methyl-acceptors = Theophylline + Methylated-methyl-acceptors
